Relations of Homo sapiens MIR376A2 in Comparative Toxicogenomics Database, through Pathway Commons

MIR376A2 is affected by 2,3,7,8-tetrachlorodibenzodioxine [PMID 30096437].